Participants:
- N-[omega-(9Z,12Z)-octadecadienoyloxy]acyl-beta-D-glucosyl-(1<->1)-octadecasphing-4E-enine [N-[ω-(linoleoyloxy)]acyl-β-D-glucosyl-(1↔1)-sphingosine]: CHEBI:134621; formula C43H77NO10R, charge 0; SMILES CCCCC/C=C\C/C=C\CCCCCCCC(=O)O*C(=O)N[C@@H](CO[C@@H]1O[C@H](CO)[C@@H](O)[C@H](O)[C@H]1O)[C@H](O)/C=C/CCCCCCCCCCCCC
- O2 [dioxygen]: CHEBI:15379; formula O2, charge 0; SMILES O=O
- N-[omega-(9R)-hydroperoxy-(10E,12Z)-octadecadienoyloxy]acyl-beta-D-glucosyl-(1<->1)-octadecasphing-4E-enine [N-[ω-(9R)-hydroperoxy-(10E,12Z)-octadecadienoyloxy]acyl-β-D-glucosyl-(1↔1)-sphingosine]: CHEBI:134624; formula C43H77NO12R, charge 0; SMILES CCCCC/C=C\C=C\[C@@H](CCCCCCCC(=O)O*C(=O)N[C@@H](CO[C@@H]1O[C@H](CO)[C@@H](O)[C@H](O)[C@H]1O)[C@H](O)/C=C/CCCCCCCCCCCCC)OO
Reaction SMILES (left to right): CCCCC/C=C\C/C=C\CCCCCCCC(=O)O*C(=O)N[C@@H](CO[C@@H]1O[C@H](CO)[C@@H](O)[C@H](O)[C@H]1O)[C@H](O)/C=C/CCCCCCCCCCCCC.O=O>>CCCCC/C=C\C=C\[C@@H](CCCCCCCC(=O)O*C(=O)N[C@@H](CO[C@@H]1O[C@H](CO)[C@@H](O)[C@H](O)[C@H]1O)[C@H](O)/C=C/CCCCCCCCCCCCC)OO
Status: approved, chemically balanced.

Enzymes curated in Swiss-Prot (3 proteins, 3 organisms):
- Homo sapiens (Human): ALOX12B, Arachidonate 12-lipoxygenase, 12R-type (O75342; physiological direction left-to-right; experimental; PMID:21558561)
- Mus musculus (Mouse): Alox12b, Arachidonate 12-lipoxygenase, 12R-type (O70582; physiological direction left-to-right; by similarity)
- Rattus norvegicus (Rat): Alox12b, Arachidonate 12-lipoxygenase, 12R-type (Q2KMM4; physiological direction left-to-right; by similarity)

Literature: PMID:21558561

These participants make up RHEA:40495: N-[omega-(9Z,12Z)-octadecadienoyloxy]acyl-beta-D-glucosyl-(1<->1)-octadecasphing-4E-enine + O2 = N-[omega-(9R)-hydroperoxy-(10E,12Z)-octadecadienoyloxy]acyl-beta-D-glucosyl-(1<->1)-octadecasphing-4E-enine
